Organism: Pelotomaculum thermopropionicum (strain DSM 13744 / JCM 10971 / SI)

Sub-pathway: 1-deoxy-D-xylulose 5-phosphate from D-glyceraldehyde 3-phosphate and pyruvate
Step 1 of 1: 1-deoxy-D-xylulose-5-phosphate synthase, gene dxs (PTH_1196), UniProt A5D2Z6, EC 2.2.1.7
  D-glyceraldehyde 3-phosphate + pyruvate + H(+) = 1-deoxy-D-xylulose 5-phosphate + CO2 [RHEA:12605]
  Cofactors: Mg(2+), thiamine diphosphate
  Function: Catalyzes the acyloin condensation reaction between C atoms 2 and 3 of pyruvate and glyceraldehyde 3-phosphate to yield 1-deoxy-D-xylulose-5-phosphate (DXP).
  Evidence for the pathway: by sequence model

Pathway: 1-deoxy-D-xylulose 5-phosphate biosynthesis (metabolic intermediate biosynthesis) in Pelotomaculum thermopropionicum (strain DSM 13744 / JCM 10971 / SI).
